Caption: Schematic Overview of Selected Aspects of Pyrimidine Metabolism and Its Subcellular Localization.De novo pyrimidine synthesis (1 to 4) is distributed in different subcellular compartments and finally UMP is formed in the cytosol. Nucleosides, here shown for uridine, appear as breakdown products from nucleotides and are cleaved by a nucleoside hydrolase (5). The product (in the case of uridine, this is uracil) then has to enter the plastid to undergo salvage (6) or the initial step in nucleobase catabolism catalyzed by PYD1 (7). Import of uracil by PLUTO is the only known mechanism to supply plastids with precursors for pyrimidine nucleotide formation. CA, carbamoyl aspartate; CP, carbamoylphosphate; DHO, dihydroorotate; DHU, dihydrouracil. PLUTO mediates uracil import into plastids. 1, ; 2, ; 3, ; 4, ; 5, NSH1; 6, UPP, ; 7, PYD1, dihydrouracil dehydrogenase.
Paper: De Novo Pyrimidine Nucleotide Synthesis Mainly Occurs outside of Plastids, but a Previously Undiscovered Nucleobase Importer Provides Substrates for the Essential Salvage Pathway in Arabidopsis. Sandra Witz, et al. Plant Cell. 2012 Apr;24(4):1549-1559. PMC3398563, F9
Pathway figure: Schematic Overview of Selected Aspects of Pyrimidine Metabolism and Its Subcellular Localization.De novo pyrimidine synthesis (1 to 4) is distributed in different subcellular compartments and finally UMP is formed in the cytosol
